pathway: Caprolactam degradation

ModelSEED model template for human. Each reaction is followed by the functional roles that bring it into a model.

H2O + Cylamic acid <=> Sulfate + Cyclohexanamine (rxn01866; conditional)
H2O + O2 + Cyclohexanamine <=> NH3 + H2O2 + Cyclohexanone (rxn01600; conditional)
NADH + H+ + Cyclohexanone <=> NAD + Hexalin (rxn01597; conditional)
  requires: cyclohexanol dehydrogenase (EC 1.1.1.245) OR aryl-alcohol dehydrogenase (EC 1.1.1.90)
NAD + trans-1,2-Cyclohexanediol <=> NADH + H+ + 2-Hydroxycyclohexan-1-one (rxn02348; conditional)
  requires: cyclohexane-1,2-diol dehydrogenase (EC 1.1.1.174)
NAD + 2-Hydroxycyclohexan-1-one <=> NADH + H+ + Cyclohexan-1,2-dione (rxn02347; conditional)
  requires: cyclohexane-1,2-diol dehydrogenase (EC 1.1.1.174)
H+ + 6-Oxohexanoate <=> H2O + Cyclohexan-1,2-dione (rxn03456; conditional)
H2O + epsilon-Caprolactam <=> Epsilcapramine (rxn03657; conditional)
2-Oxoglutarate + Epsilcapramine <=> L-Glutamate + 6-Oxohexanoate (rxn03797; conditional)
H2O + NADP + 6-Oxohexanoate <=> NADPH + 2 H+ + Adipate (rxn03455; conditional)
  requires: 6-oxohexanoate dehydrogenase (EC 1.2.1.63)
ATP + CoA + Adipate <=> PPi + AMP + Adipyl-CoA (rxn04753; conditional)
N-Cyclohexylformamide <=> H2O + Cyclohexyl isocyanide (rxn04023; conditional)
NAD + cis-Cyclohexane-1,2-diol <=> NADH + H+ + 2-Hydroxycyclohexan-1-one (rxn04471; conditional)
  requires: cyclohexane-1,2-diol dehydrogenase (EC 1.1.1.174)
NADPH + O2 + H+ + 2-Hydroxycyclohexan-1-one <=> H2O + NADP + 1-Oxa-2-oxo-3-hydroxycycloheptane (rxn04472; conditional)
H2O + N-Cyclohexylformamide <=> Formate + Cyclohexanamine (rxn04749; conditional)
FAD + Adipyl-CoA <=> FADH2 + 5-Carboxy-2-pentenoyl-CoA (rxn04752; conditional)
NADH + O2 + H+ + Cyclohexane <=> H2O + NAD + Hexalin (rxn04754; conditional)
NADPH + O2 + H+ + Cyclohexanone <=> H2O + NADP + 2-Oxepanone (rxn01598; conditional)
H2O + 2-Oxepanone <=> H+ + 6-Hydroxyhexanoate (rxn02663; conditional)
NADP + 6-Hydroxyhexanoate <=> NADPH + H+ + 6-Oxohexanoate (rxn03546; conditional)
  requires: alcohol dehydrogenase (NADP+) (EC 1.1.1.2)
NAD + 6-Hydroxyhexanoate <=> NADH + H+ + 6-Oxohexanoate (rxn03595; conditional)
  requires: 6-hydroxyhexanoate dehydrogenase (EC 1.1.1.258)